Ligand: APOA5
Organism: Homo sapiens
Protein name: Apolipoprotein A-V

Receptors in cell-cell communication lists:
1. LPL (Lipoprotein lipase): listed by NicheNet v2